# IscR regulon

Organism: Oceanicola batsensis HTCC2597
Source: RegPrecise 3
Regulator type: Transcription factor
Regulation mode: repressor (activator)
Size: 29 genes in 9 operons
Method: comparative genomics reconstruction; positions are relative to the first gene's start codon

Regulated operons:
Operon fecB-fecC-fecD-fecE-mxcB
  Sites: ATCGACTGTTTTTGTCGGT at -154 (score 4.2); CCCGCCCAAAACTGTCGGG at -123 (score 3.8)
  fecB (OB2597_09404): ABC-type Fe3+-hydroxamate transport system, periplasmic component
  fecC (OB2597_09399): ABC-type Fe3+-siderophore transport system, permease component
  fecD (OB2597_09394): ABC-type Fe3+-siderophore transport system, permease component
  fecE (OB2597_09389): ABC Fe+3-siderophore transporter, ATPase subunit
  mxcB (OB2597_09384): Siderophore-interacting protein
Operon OB2597_05460
  Site: TCTGACGGTTTTTATCAAC at -101 (score 4.2)
  OB2597_05460: TonB-dependent hemin, ferrichrome receptor
Operon ISM_05670
  Site: TCCGACTGATATAGTCACC at -166 (score 4.7)
  ISM_05670 (OB2597_08064): Outer membrane receptor proteins, mostly Fe transport
Operon hemP-Mlr1156-exbB-exbD1-exbD2-tonB
  Sites: CTTGACTAATTTGATCGGA at -192 (score 4.7); TCCGAGTCGAATGCTCGGA at -149 (score 3.9)
  hemP (OB2597_05425): Hemin uptake protein HemP
  Mlr1156 (OB2597_05430): Mlr1156 protein
  exbB (OB2597_05435): Ferric siderophore transport system, biopolymer transport protein ExbB
  exbD1 (OB2597_05440): Ferric siderophore transport system, periplasmic binding protein ExbD
  exbD2 (OB2597_05445): Ferric siderophore transport system, periplasmic binding protein ExbD
  tonB (OB2597_05450): Ferric siderophore transport system, periplasmic binding protein TonB
Operon RSP_3417
  Sites: CATGATTGTTTCAGTCGGA at -390 (score 4.4); CCCGACAGTTTTGGGCGGG at -318 (score 3.8); ACCGACAAAAACAGTCGAT at -287 (score 4.2)
  RSP_3417 (OB2597_09409): Ferrichrome-iron receptor
Operon fbpC
  Site: CCTTAGTAAATCCATCGGA at -26 (score 4.1)
  fbpC (OB2597_00425): Ferric iron ABC transporter, ATP-binding protein
Operon iscR-iscS-sufB-RSP_0439-OB2597_03569-sufC-sufD-RSP_0433-OB2597_03549-sufS
  Site: CTTGACGACTTTGGTCAAG at -134 (score 3.8)
  iscR (OB2597_03589): Iron-sulfur cluster regulator IscR, Rrf2 family
  iscS (OB2597_03584): Cysteine desulfurase (EC 2.8.1.7)
  sufB (OB2597_03579): Iron-sulfur cluster assembly protein SufB
  RSP_0439 (OB2597_03574): protein of unknown function DUF74
  OB2597_03569: hypothetical protein
  sufC (OB2597_03564): Iron-sulfur cluster assembly ATPase protein SufC
  sufD (OB2597_03559): Iron-sulfur cluster assembly protein SufD
  RSP_0433 (OB2597_03554): hypothetical protein
  OB2597_03549: hypothetical protein
  sufS (OB2597_03544): Cysteine desulfurase (EC 2.8.1.7), SufS subfamily
Operon OB2597_06825-bfd-bfr
  Sites: GTTGATCGAAAAAGTCGGA at -125 (score 4.1); GGTGAGCAAAATAGTCAGG at -97 (score 4.3)
  OB2597_06825: hypothetical protein
  bfd (OB2597_06820): Bacterioferritin-associated ferredoxin
  bfr (OB2597_06815): Bacterioferritin (cytochrome b1)
Operon fbpA
  Site: CCTGACCAAAATACTCGGA at -60 (score 4.9)
  fbpA (OB2597_04193): Ferric iron ABC transporter, iron-binding protein

Biological process: Iron-sulfur cluster biogenesis; Iron homeostasis
Effector: Iron-sulfur cluster redox state; Iron ion, (Fe2+)
Regulator family: Rrf2
Regulator locus tag: OB2597_03589
Regulog: IscR - Rhodobacterales
